# galactokinase
EC 2.7.1.6
Class: Transferases > Transferring phosphorus-containing groups > Phosphotransferases with an alcohol group as acceptor
Systematic name: ATP:alpha-D-galactose 1-phosphotransferase
Also called: galactokinase (phosphorylating); ATP:D-galactose-1-phosphotransferase

Reaction
ATP + alpha-D-galactose = ADP + alpha-D-galactose 1-phosphate

Reactions in KEGG
ATP + alpha-D-Galactose <=> ADP + alpha-D-Galactose 1-phosphate (R01092)

Substrates
ATP; alpha-D-galactose

Products
ADP; alpha-D-galactose 1-phosphate

Pathways
Galactose metabolism (map00052)
Amino sugar and nucleotide sugar metabolism (map00520)
Metabolic pathways (map01100)

Comment
Part of the Leloir pathway for galactose metabolism. The enzymes from mammals and from the bacterium Escherichia coli have no activity with N-acetyl-alpha-D-galactosamine [4-6].

Orthologs
galactokinase (galK, GALK1, K00849): human GALK1, GALK2; budding yeast GAL1, GAL3; E. coli galK

History
EC 2.7.1.6 created 1961

References
CARDINI CE and LELOIR LF. Enzymic phosphorylation of galactosamine and galactose. Arch Biochem Biophys 45:55-64 (1953) PMID:13058412
NEUFELD EF et al. Phosphorylation of D-galactose and L-arabinose by extracts from Phaseolus aureus seedlings. J Biol Chem 235:906-9 (1960) PMID:14426659
Wilkinson JF. The pathway of the adaptive fermentation of galactose by yeast. Biochem J 44:460-7 (1949) PMID:16748546
Yang J et al. Studies on the substrate specificity of Escherichia coli galactokinase. Org Lett 5:2223-6 (2003) PMID:12816414
Timson DJ and Reece RJ. Sugar recognition by human galactokinase. BMC Biochem 4:16 (2003) PMID:14596685
Thoden JB et al. Molecular structure of human galactokinase: implications for type II galactosemia. J Biol Chem 280:9662-70 (2005) PMID:15590630
